(24E)-3alpha,7alpha,12alpha-trihydroxy-5beta-cholest-24-en-26-oyl-CoA (cpd40070) in ModelSEED biochemistry

formula C48H74N7O20P3S, charge -4; SMILES C/C(=C\CC[C@@H](C)[C@H]1CC[C@H]2[C@@H]3[C@H](O)C[C@@H]4C[C@H](O)CC[C@]4(C)[C@H]3C[C@H](O)[C@]12C)C(=O)SCCNC(=O)CCNC(=O)[C@H](O)C(C)(C)COP(=O)([O-])OP(=O)([O-])OC[C@H]1O[C@@H](n2cnc3c(N)ncnc32)[C@H](O)[C@@H]1OP(=O)([O-])[O-]; InChIKey QVDPWQVOSKJUES-JMOYVIBVSA-J

Synonyms: (24E)-3alpha,7alpha,12alpha-trihydroxy-5beta-cholest-24-en-26-oyl-CoA tetraanion; 3'-phosphonatoadenosine 5'-{3-[(3R)-3-hydroxy-2,2-dimethyl-4-oxo-4-({3-oxo-3-[(2-{[(24E)-3alpha,7alpha,12alpha-trihydroxy-5beta-cholest-24-en-26-oyl]sulfanyl}ethyl)amino]propyl}amino)butyl] diphosphate}

ChEBI 59879

Formed in:
- (24R,25R)-3alpha,7alpha,12alpha,24-Tetrahydroxy-5beta-cholestan-26- oyl-CoA <=> H2O + (24E)-3alpha,7alpha,12alpha-trihydroxy-5beta-cholest-24-en-26-oyl-CoA (rxn49237)
- O2 + (25S)-3alpha,7alpha,12alpha-Trihydroxy-5beta-cholestan-26-oyl-CoA => H2O2 + (24E)-3alpha,7alpha,12alpha-trihydroxy-5beta-cholest-24-en-26-oyl-CoA (rxn52337)